Regulon: FruR2 regulon
Organism: Delftia acidovorans SPH-1
Source: RegPrecise 3
Regulator type: Transcription factor
Regulation mode: repressor
Size: 4 genes in 2 operons
Method: comparative genomics reconstruction; positions are relative to the first gene's start codon
Biological process: Fructose utilization
Effector: Fructose-1-phosphate
Regulator family: LacI
Regulator locus tag: Daci_2662
Regulog: FruR2 - Comamonadaceae

Regulated operons:
- fruB-fruK-fruA. Sites: CAATGCAATCGTTCCCGTTG at -108 (score 4.5); GGTTGGGAACGTTCCCAAAA at 2 (score 5.2). Genes: fruB (Daci_2663): PTS system, fructose-specific IIA component (EC 2.7.1.69) / Phosphotransferase system, phosphocarrier protein HPr / Phosphoenolpyruvate-protein phosphotransferase of PTS system (EC 2.7.3.9); fruK (Daci_2664): 1-phosphofructokinase (EC 2.7.1.56); fruA (Daci_2665): PTS system, fructose-specific IIB component (EC 2.7.1.69) / PTS system, fructose-specific IIC component (EC 2.7.1.69).
- fruR2. Sites: TTTTGGGAACGTTCCCAACC at -127 (score 5.2); CAACGGGAACGATTGCATTG at -17 (score 4.5). Genes: fruR2 (Daci_2662): Transcriptional regulator for fructose utilization, LacI family.
